TNS4 (tensin 4)
Signalling relations curated in SPIKE. Organism: Homo sapiens.

- Interacts with: ERBB3 [PMID 16273093]; SFN [PMID 15778465]; EGFR [PMID 16273093]